A KEGG ortholog group

[Pathways]
- NF-kappa B signaling pathway (map04064)
- Osteoclast differentiation (map04380)
- IgSF CAM signaling (map04517)
- Natural killer cell mediated cytotoxicity (map04650)
- Th1 and Th2 cell differentiation (map04658)
- Th17 cell differentiation (map04659)
- T cell receptor signaling pathway (map04660)
- Yersinia infection (map05135)
- Human T-cell leukemia virus 1 infection (map05166)
- PD-L1 expression and PD-1 checkpoint pathway in cancer (map05235)
- Primary immunodeficiency (map05340)

[Diseases]
- Combined immunodeficiency (H00093)

[Functional classification]
- KEGG Orthology (KO) > Brite Hierarchies > Protein families: metabolism > Protein kinases
- KEGG Orthology (KO) > Brite Hierarchies > Protein families: genetic information processing > Chromosome and associated proteins
- Enzymes > 2. Transferases > 2.7  Transferring phosphorus-containing groups > 2.7.10  Protein-tyrosine kinases > 2.7.10.2  non-specific protein-tyrosine kinase
- Protein kinases > Non-receptor tyrosine kinases > SRC family
- Chromosome and associated proteins > Eukaryotic type > Centrosome formation proteins > Kinases and associated factors

Name of this ortholog: lymphocyte cell-specific protein tyrosine kinase
KEGG ortholog K05856
Symbol: LCK
EC: 2.7.10.2

[Genes in model organisms]
- Homo sapiens (human): LCK
- Mus musculus (house mouse): Lck
- Rattus norvegicus (rat): Lck
- Danio rerio (zebrafish): lck

[Cross-references]
- GO: 0004715

[References]
- Koga Y et al. A human T cell-specific cDNA clone (YT16) encodes a protein with extensive homology to a family of protein-tyrosine kinases. Eur J Immunol 16:1643-6 (1986) PMID:3493153
- Weiss A and Littman DR. Signal transduction by lymphocyte antigen receptors. Cell 76:263-74 (1994) PMID:8293463
- Tsun A et al. Centrosome docking at the immunological synapse is controlled by Lck signaling. J Cell Biol 192:663-74 (2011) doi:10.1083/jcb.201008140
